SAH_riboswitch regulon
Burkholderia sp. 383, RegPrecise 3

Biological process: Methionine metabolism
Effector: S-adenosylhomocysteine
Regulator family: RF01057
Regulog: SAH_riboswitch - Burkholderia
Regulator type: RNA regulatory element
Size: 3 genes in 1 operons
Method: comparative genomics reconstruction; positions are relative to the first gene's start codon

Regulated operons:
Operon ahcY-PF04020-metF
  Element: TTTCCGAGGAGCGTT... at -148 (score 43.8)
  ahcY (Bcep18194_A3375): Adenosylhomocysteinase (EC 3.3.1.1)
  PF04020 (Bcep18194_A3376): Predicted membrane protein
  metF (Bcep18194_A3377): 5,10-methylenetetrahydrofolate reductase (EC 1.5.1.20)
